# L-galactono-1,4-lactone transporter (3-hydroxy-3-methylglutaryl-CoA transporter, ?, UniProt Z0Z000)

Organism: Arabidopsis thaliana

## Function
3-hydroxy-3-methylglutaryl-CoA transporter is a predicted transporter localized to the mitochondria inner membrane that is theorized to import 3-hydroxy-3-methylglutaryl-CoA into the mitochondrial matrix from the cytosol.

## Transport
L-galactono-1,4-lactone: Mitochondrial Inner Membrane => Mitochondrial Matrix; transporter in Mitochondrial Inner Membrane